Organism: Homo sapiens

Steps (the source gives no order; links and order are inferred where one step's product is used by another):

(1) Complex assembly
Inputs: Angiotensin R/Gq11/g-beta/g-gamma + Angiotensin II (AGT) [extracellular region]
Outputs: Angiotensin II/Angiotensin R/Gq11/g-beta/g-gamma
Where:
  Angiotensin R/Gq11/g-beta/g-gamma = complex of G-gamma (GNGT1), Angiotensin R (AGTR2), G-beta (GNB1), Gq11 (GNA11)
  Angiotensin II/Angiotensin R/Gq11/g-beta/g-gamma = complex of G-gamma (GNGT1), Angiotensin R (AGTR2), G-beta (GNB1), Gq11 (GNA11), Angiotensin II (AGT)
Leads to: step 2

(2)
Inputs: PI3K
Outputs: PI3K {active}
Catalysed by: Angiotensin II/Angiotensin R/Gq11/g-beta/g-gamma
Where:
  PI3K = complex of PI3K regulatory subunit polypeptide 1 (PIK3R1), phosphatidylinositol-4,5-bisphosphate 3-kinase (PIK3CA)
  PI3K {active} = complex of PI3K regulatory subunit polypeptide 1 (PIK3R1), phosphatidylinositol-4,5-bisphosphate 3-kinase (PIK3CA)
Leads to: step 3

(3)
Inputs: PIP2
Outputs: PIP3
Catalysed by: PI3K {active}
Leads to: step 4

(4)
Inputs: PIP3
Outputs: IP3 + DAG
Catalysed by: PLC-gamma (PLCG1)
Leads to: step 5, step 12, step 13

(5) Transport
Inputs: calcium
Outputs: calcium [cytoplasm]
Catalysed by: IP3
Leads to: step 6, step 12, step 13

(6) Complex assembly
Inputs: CaM + calcium [cytoplasm]
Outputs: CaM/Ca ++
Where:
  CaM = any of Similar to CaM1, Similar to CaM2, CaM1, CaM2 (CAMK2B), CaM3, Similar to CaM3
  CaM/Ca ++ = complex of CaM, calcium
Leads to: step 7, step 11

(7)
Inputs: PYK2 (PTK2B)
Outputs: PYK2 (PTK2B) {active}
Catalysed by: CaM/Ca ++
Leads to: step 8, step 10

(8)
Inputs: JNK (MAPK8)
Outputs: JNK (MAPK8) {active}
Compartment: cytoplasm
Catalysed by: PYK2 (PTK2B) {active}
Leads to: step 9

(9)
Inputs: Tau (MAPT)
Outputs: Tau (MAPT) {active}
Catalysed by: JNK (MAPK8) {active} [cytoplasm]

(10)
Inputs: p38 (MAPK14)
Outputs: p38 (MAPK14) {active}
Catalysed by: PYK2 (PTK2B) {active}

(11) Complex assembly
Inputs: smooth-muscle-myosin-light-chain kinase (MYLK) + CaM/Ca ++
Outputs: CaM/Ca++/MLCK
Where:
  CaM/Ca++/MLCK = complex of smooth-muscle-myosin-light-chain kinase (MYLK), CaM, calcium

(12)
Inputs: PKC-alpha (PRKCA)
Outputs: PKC-alpha (PRKCA) {active}
Catalysed by: DAG | calcium [cytoplasm]

(13)
Inputs: PKC-beta (PRKCB)
Outputs: PKC-beta (PRKCB) {active}
Catalysed by: calcium [cytoplasm] | DAG

(14) Complex assembly
Inputs: CAMKII (8) + 2 CaM/Ca ++
Outputs: CAMKII/CaM/Ca ++/CaM/Ca ++
Where:
  CAMKII (8) = complex of 8 CAMKII
  CAMKII = any of calcium/calmodulin-dependent protein kinase (CaM kinase) II alpha (CAMK2A), CaM2 (CAMK2B), calcium/calmodulin-dependent protein kinase (CaM kinase) II gamma (CAMK2G), calcium/calmodulin-dependent protein kinase (CaM kinase) II delta (CAMK2D)
  CAMKII/CaM/Ca ++/CaM/Ca ++ = complex of 2 CaM, 8 CAMKII, 2 calcium
Leads to: step 15

(15) Complex assembly
Inputs: CAMKII/CaM/Ca ++/CaM/Ca ++ + 2 CaM/Ca ++
Outputs: CAMKII/CaM/Ca ++/CaM/Ca ++/CaM/Ca ++/CaM/Ca ++
Where:
  CAMKII/CaM/Ca ++/CaM/Ca ++/CaM/Ca ++/CaM/Ca ++ = complex of 4 CaM, 8 CAMKII, 4 calcium
Leads to: step 16

(16)
Inputs: CAMKII/CaM/Ca ++/CaM/Ca ++/CaM/Ca ++/CaM/Ca ++
Outputs: CAMKII/CaM/Ca ++/CaM/Ca ++/CaM/Ca ++/CaM/Ca ++ {active}
Where:
  CAMKII/CaM/Ca ++/CaM/Ca ++/CaM/Ca ++/CaM/Ca ++ {active} = complex of 4 CaM, 8 CAMKII, 4 calcium
Leads to: step 17

(17)
Inputs: 2 Tau (MAPT)
Outputs: Tau (MAPT) {active}
Catalysed by: CAMKII/CaM/Ca ++/CaM/Ca ++/CaM/Ca ++/CaM/Ca ++ {active}

(18) Complex assembly
Inputs: Angiotensin R/G-alpha-S/G-beta/G-gamma + Angiotensin II (AGT) [extracellular region]
Outputs: Angiotensin II/Angiotensin R/g-alpha-s/g-beta/g-gamma
Where:
  Angiotensin R/G-alpha-S/G-beta/G-gamma = complex of G-gamma (GNGT1), Angiotensin R (AGTR2), G-alpha-I (GNAI1), G-beta (GNB1)
  Angiotensin II/Angiotensin R/g-alpha-s/g-beta/g-gamma = complex of G-gamma (GNGT1), Angiotensin R (AGTR2), G-alpha-I (GNAI1), G-beta (GNB1), Angiotensin II (AGT)
Leads to: step 19

(19)
Inputs: SHC/GRB2/SOS-1
Outputs: SHC/GRB2/SOS-1 {active}
Catalysed by: Angiotensin II/Angiotensin R/g-alpha-s/g-beta/g-gamma
Where:
  SHC/GRB2/SOS-1 = complex of GRB2, SHC (SHC1), Sos1
  SHC/GRB2/SOS-1 {active} = complex of GRB2, SHC (SHC1), Sos1
Leads to: step 20

(20)
Inputs: RAS (HRAS) + gtp
Outputs: RAS (HRAS) {active} + guanosine diphosphate
Catalysed by: SHC/GRB2/SOS-1 {active}

(21) Complex assembly
Inputs: 2 STATs
Outputs: STATS/STATS
Catalysed by: JAK2
Where:
  STATs = any of STAT3, Stat5a, STAT1, STAT5, Stat5b
  STAT5 = any of Stat5a, Stat5b
  STATS/STATS = complex of 2 STATs

(22) Complex assembly
Inputs: 2 STATs
Outputs: STATS/STATS
Catalysed by: ERK2 (MAPK1) {active}

(23) Complex assembly
Inputs: 2 STATs
Outputs: STATS/STATS
Catalysed by: FYN

(24) Complex assembly
Inputs: 2 STATs
Outputs: STATS/STATS
Catalysed by: ERK1 (MAPK3) {active}

(25)
Inputs: Tau (MAPT)
Outputs: Tau (MAPT) {active}
Catalysed by: CDK5

Members (33): AGT, AGTR2, CAMK2A, CAMK2B, CAMK2D, CAMK2G, CDK5, FYN, GNA11, GNAI1, GNB1, GNGT1, GRB2, HRAS, JAK2, MAPK1, MAPK14, MAPK3, MAPK8, MAPT, MYLK, PIK3CA, PIK3R1, PLCG1, PRKCA, PRKCB, PTK2B, SHC1, SOS1, STAT1, STAT3, STAT5A, STAT5B

Name of the pathway: bioactive peptide induced signaling pathway
BioCarta (as imported by the Pathway Interaction Database) biopeptidespathway